Relations of Homo sapiens CRACR2B in Comparative Toxicogenomics Database, through Pathway Commons

CRACR2B is affected by 3,3',5-triiodo-L-thyronine [PMID 23397585]; Arsenic [PMID 24525453]; BKM120 [PMID 36139627]; Resveratrol [PMID 23557933]; acetylsalicylic acid [PMID 11906190]; acrylamide [PMID 32763439]; atrazine [PMID 22378314]; benzo[a]pyrene [PMID 20106945]; butanal [PMID 26079696]; cisplatin [PMID 27392435, 27594783]; cyclosporin A [PMID 27989131]; doxorubicin [PMID 29803840]; lead(0) [PMID 28903495]; maleic acid [PMID 28392987]; nickel atom [PMID 24768652, 25583101]; sotorasib [PMID 36139627]; temozolomide [PMID 31758290]; trametinib [PMID 36139627]; triclosan [PMID 30510588]; urethane [PMID 28818685]; valproic acid [PMID 29154799].